ALX4 (ALX homeobox 4)
Homo sapiens, CollecTRI2

Regulator class: DNA-binding transcription factor
Content: signed links from curated resources and from text mining of abstracts (ExTRI2); counts in brackets are statements of an increase or a decrease

Activated targets (5):
- FGF10 (fibroblast growth factor 10): ExTRI2 (3 up, 0 down); PMID 25673119, 29028795
- FN1 (fibronectin 1): ExTRI2; PMID 23942202
- GPI (glucose-6-phosphate isomerase): ExTRI2; PMID 6863892
- HGF (hepatocyte growth factor): ExTRI2; PMID 16916507
- SOD1 (superoxide dismutase 1): ExTRI2; PMID 17008312

Repressed targets (5):
- FGF4 (fibroblast growth factor 4): ExTRI2; PMID 16039644
- IFT88 (intraflagellar transport 88): ExTRI2; PMID 33728725
- MMP9 (matrix metallopeptidase 9): ExTRI2; PMID 16916507
- NCAM1 (neural cell adhesion molecule 1): ExTRI2, SIGNOR (0 up, 4 down); PMID 11696550
- SHH (sonic hedgehog signaling molecule): ExTRI2 (0 up, 3 down); PMID 16039644, 9636085

Targets with no sign in the literature, given a positive sign by the database's default rules (4):
- SCX (scleraxis bHLH transcription factor): ExTRI2; PMID 15728667
- PAX3 (paired box 3): ExTRI2; PMID 15728667
- PAX1 (paired box 1): ExTRI2; PMID 15728667
- FRZB (frizzled related protein): ExTRI2; PMID 9545497
